# GOLGA2P5
Organism: Homo sapiens
Identifier: Q9HBQ8
Protein name: Putative golgin subfamily A member 2B

Regulation collected from pathway and interaction resources:
1. FOXP3 (Forkhead box protein P3) regulates transcription of GOLGA2P5 [HTRIdb; PMID 20554955]